Reaction catalysed:
- [(1->3)-beta-D-glucosyl](n) + UDP-alpha-D-glucose = [(1->3)-beta-D-glucosyl](n+1) + UDP + H(+)
Rhea reactions: [(1->3)-beta-D-glucosyl](n) + UDP-alpha-D-glucose = [(1->3)-beta-D-glucosyl](n+1) + UDP + H(+) (RHEA:21476)

Swiss-Prot proteins (22 in 6 organisms):
- Arabidopsis thaliana (Mouse-ear cress): CALS1 (Q9AUE0), CALS2 (Q9SL03), CALS3 (Q9LXT9), CALS4 (Q9LTG5), CALS5 (Q3B724), CALS6 (Q9LYS6), CALS7 (Q9SHJ3), CALS8 (Q9LUD7), CALS9 (Q9SFU6), CALS10 (Q9SJM0), CALS11 (Q9S9U0), CALS12 (Q9ZT82)
- Aspergillus niger (strain ATCC MYA-4892 / CBS 513.88 / FGSC A1513): fksA (A2QLK4)
- Cordyceps militaris (strain CM01) (Caterpillar fungus): GLS1 (G3J3K0)
- Cryptococcus neoformans (strain H99 / ATCC 208821 / CBS 10515 / FGSC 9487) (Cryptococcus neoformans var. grubii serotype A): FKS1 (O93927)
- Saccharomyces cerevisiae (strain ATCC 204508 / S288c) (Baker's yeast): FKS1 (P38631), GSC2 (P40989), FKS3 (Q04952)
- Schizosaccharomyces pombe (strain 972 / ATCC 24843) (Fission yeast): bgs1 (Q10287), bgs2 (O13967), bgs3 (Q9P377), bgs4 (O74475)

This is EC 2.4.1.34, 1,3-beta-glucan synthase.
Other names: 1,3-beta-D-glucan-UDP glucosyltransferase; 1,3-beta-D-glucan--UDP glucosyltransferase; callose synthase; callose synthetase; UDP-glucose-1,3-beta-D-glucan glucosyltransferase; UDP-glucose--3-beta-D-glucan glucosyltransferase
Class: Transferases (EC 2.-.-.-) > Glycosyltransferases (EC 2.4.-.-) > Hexosyltransferases (EC 2.4.1.-)
